Complex: Gata1-Gfi1b complex
Organism: Mus musculus
Source: CORUM 5.0

Subunits:
- Gata1
- Gfi1b